cathepsin H
EC 3.4.22.16
Class: Hydrolases > Acting on peptide bonds (peptidases) > Cysteine endopeptidases
Also called: cathepsin B3; benzoylarginine-naphthylamide (BANA) hydrolase (obsolete); cathepsin Ba; aleurain; N-benzoylarginine-beta-naphthylamide hydrolase

Reaction:
- Hydrolysis of proteins, acting as an aminopeptidase (notably, cleaving Arg! bonds) as well as an endopeptidase

Comment:
- Present in lysosomes of mammalian cells. In peptidase family C1 (papain family)

Orthologs:
- cathepsin H (CTSH, K01366): human CTSH; Arabidopsis AT3G45310, ALP

History:
- EC 3.4.22.16 created 1981, modified 1989

References:
- Barrett AJ and Kirschke H. Cathepsin B, Cathepsin H, and cathepsin L. Methods Enzymol 80 Pt C:535-61 (1981) PMID:7043200
- Bromme D et al. Enzyme-substrate interactions in the hydrolysis of peptides by cathepsins B and H from rat liver. Biochem J 245:381-5 (1987) PMID:3663163
- Fuchs R et al. Molecular cloning and sequencing of a cDNA coding for mature human kidney cathepsin H. Biol Chem Hoppe Seyler 369:469-75 (1988) PMID:2849458
